ANP32BP1 (Homo sapiens): relations recorded in Comparative Toxicogenomics Database
Gene-to-gene relations here were derived automatically, often by joining two papers through a shared chemical. They need not mean that one gene acts on the other.

ANP32BP1 has its expression controlled by INS [PMID 28628672].
ANP32BP1 is affected by 3-isobutyl-1-methyl-7H-xanthine [PMID 28628672]; bisphenol A [PMID 28628672]; bisphenol F [PMID 28628672]; butanal [PMID 26079696]; dexamethasone [PMID 28628672]; indometacin [PMID 28628672].